MNXR156648: R 3 hydroxyhexanoic acid exchange

Reaction: 3 hydroxyhexanoic acid [side 1] = 3 hydroxyhexanoic acid [side 2]
Mass and charge balanced. Transport between compartments.
Compounds:
- 3 hydroxyhexanoic acid (MNXM1092447; biggM:R_3hhxa)

The same reaction in each source database:
- BiGG EX_R_3hhxa_e (R 3 hydroxyhexanoic acid exchange): 3 hydroxyhexanoic acid [model boundary] = 3 hydroxyhexanoic acid [extracellular]
- BiGG RHA60tex (R 3 Hydroxy acid transport diffusion C60 extracellular to periplasm): 3 hydroxyhexanoic acid [extracellular] = 3 hydroxyhexanoic acid [periplasm]
- BiGG RHA60tpp (R 3 Hydroxy acid transport diffusion C60 periplasm): 3 hydroxyhexanoic acid [cytosol] = 3 hydroxyhexanoic acid [periplasm]
